Ortholog: histone deacetylase 6
KEGG ortholog K11407
Symbol: HDAC6
EC: 3.5.1.98

Pathways
Neutrophil extracellular trap formation (map04613)
Amyotrophic lateral sclerosis (map05014)
Alcoholism (map05034)
Viral carcinogenesis (map05203)

Diseases
Chondrodysplasia Chassaing-Lacombe type (H02260)

Functional classification
KEGG Orthology (KO) > Brite Hierarchies > Protein families: metabolism > Protein phosphatases and associated proteins
KEGG Orthology (KO) > Brite Hierarchies > Protein families: genetic information processing > Messenger RNA biogenesis
KEGG Orthology (KO) > Brite Hierarchies > Protein families: genetic information processing > Membrane trafficking
KEGG Orthology (KO) > Brite Hierarchies > Protein families: genetic information processing > Chromosome and associated proteins
Enzymes > 3. Hydrolases > 3.5  Acting on carbon-nitrogen bonds, other than peptide bonds > 3.5.1  In linear amides > 3.5.1.98  histone deacetylase
Protein phosphatases and associated proteins > Protein serine/threonine phosphatases > Phosphoprotein phosphatases (PPPs) > Protein phosphatase-1 > PP1-interacting proteins (PIPs)
Messenger RNA biogenesis > Eukaryotic type > mRNA surveillance and transport factors > mRNA cycle factors > Stress granule specific factors
Membrane trafficking > Autophagy > Aggrephagy > Other aggrephagy associated proteins
Chromosome and associated proteins > Eukaryotic type > Histone modification proteins > HDACs (histone deacetylases) > Class II HDACs

Genes in model organisms
Homo sapiens (human): HDAC6
Mus musculus (house mouse): Hdac6
Drosophila melanogaster (fruit fly): HDAC6
Caenorhabditis elegans (nematode): hda-6
Saccharomyces cerevisiae (budding yeast): HDA1
Arabidopsis thaliana (thale cress): HDA18
Rattus norvegicus (rat): Hdac6
Danio rerio (zebrafish): hdac6
Schizosaccharomyces pombe (fission yeast): clr3
Oryza sativa japonica (Japanese rice): 4342472

Cross-references
GO: 0004407

References
Olzmann JA et al. Parkin-mediated K63-linked polyubiquitination targets misfolded DJ-1 to aggresomes via binding to HDAC6. J Cell Biol 178:1025-38 (2007) doi:10.1083/jcb.200611128
Grozinger CM et al. Three proteins define a class of human histone deacetylases related to yeast Hda1p. Proc Natl Acad Sci U S A 96:4868-73 (1999) doi:10.1073/pnas.96.9.4868
